Ruvbl2 (MGI:MGI:1342299)
Organism: Mus musculus
Type: Gene Ontology causal activity model

Other statements:
- Ruvbl2 (part of ribonucleoprotein complex) [direct assay: PMID 19299493]